Possible Homo sapiens genes, matched automatically to the figure's text: STAT3, JAK2, EPOR

Caption: Epogen/Procrit and its biosimilars' mechanism of action. Once bound to the erythropoietin receptor, the JAK–STAT signaling pathway is activated, leading to red blood cell survival, proliferation, and differentiation.
Paper: Oncology biosimilars: New developments and future directions. Rinda Devi Bachu, et al. Cancer Rep (Hoboken). 2022 Nov;5(11):e1720. PMC9675387, F3
Pathway figure: Oncology biosimilars: New developments and future directions
